heparan sulfate proteoglycan (Homo sapiens): relations recorded in Recon X
Pathway Commons derived these pairs by rule from the database's reactions. Any PMIDs belong to those reactions, and may not test the pair.

heparan sulfate proteoglycan is produced from 3'-phosphonato-5'-adenylyl sulfate(4-) [PMID 9346953, 9988768, 10608887, 12512855, 15303968].
heparan sulfate proteoglycan is used to produce heparan sulfate [PMID 8993162, 12782143].